Relations of Homo sapiens MTUS1-DT in Comparative Toxicogenomics Database, through Pathway Commons

MTUS1-DT is affected by sodium arsenite [PMID 34032870].